Pathway figure: Metabolic pathway for GalA1,3-Lac synthesis
Paper: Metabolic engineering of Agrobacterium sp. strain ATCC 31749 for production of an α-Gal epitope. Anne M Ruffing, et al. Microb Cell Fact. 2010;9:1-1. PMC2818619, F1

Caption: Metabolic pathway for Gal-α1,3-Lac synthesis. Metabolic pathways of ATCC 31749 for Gal-α1,3-Lac synthesis. Cofactors are shown in bold and enzymes are in bold italics. The double dashed lines indicate the cell membrane, and the dashed arrows represent transport reactions.
